# fructose 1,6-bisphosphate aldolase/phosphatase
KEGG ortholog K01622
Symbol: fbp
EC: 4.1.2.13, 3.1.3.11

Reactions catalysed
* D-Fructose 1,6-bisphosphate + H2O <=> D-Fructose 6-phosphate + Orthophosphate (R00762)
* D-Fructose 1,6-bisphosphate <=> Glycerone phosphate + D-Glyceraldehyde 3-phosphate (R01068)
* beta-D-Fructose 1,6-bisphosphate <=> Glycerone phosphate + D-Glyceraldehyde 3-phosphate (R01070)
* D-Fructose 1-phosphate <=> Glycerone phosphate + D-Glyceraldehyde (R02568)
* beta-D-Fructose 1,6-bisphosphate + H2O <=> beta-D-Fructose 6-phosphate + Orthophosphate (R04780)

Pathways
* Glycolysis / Gluconeogenesis (map00010)
* Pentose phosphate pathway (map00030)
* Fructose and mannose metabolism (map00051)
* Methane metabolism (map00680)
* Metabolic pathways (map01100)
* Biosynthesis of secondary metabolites (map01110)
* Microbial metabolism in diverse environments (map01120)
* Carbon metabolism (map01200)
* Biosynthesis of amino acids (map01230)

Modules
* Gluconeogenesis, oxaloacetate => fructose-6P (M00003)

Functional classification
* Enzymes > 3. Hydrolases > 3.1  Acting on ester bonds > 3.1.3  Phosphoric-monoester hydrolases > 3.1.3.11  fructose-bisphosphatase
* Enzymes > 4. Lyases > 4.1  Carbon-carbon lyases > 4.1.2  Aldehyde-lyases > 4.1.2.13  fructose-bisphosphate aldolase

Cross-references
* COG: COG1980
* GO: 0004332 0042132

References
* Rashid N et al. A novel candidate for the true fructose-1,6-bisphosphatase in archaea. J Biol Chem 277:30649-55 (2002) doi:10.1074/jbc.M202868200
* Say RF and Fuchs G. Fructose 1,6-bisphosphate aldolase/phosphatase may be an ancestral gluconeogenic enzyme. Nature 464:1077-81 (2010) doi:10.1038/nature08884
